Perspectives on Mitochondria–ER and Mitochondria–Lipid Droplet Contact in Hepatocytes and Hepatic Lipid Metabolism
Perspectives on Mitochondria–ER and Mitochondria–Lipid Droplet Contact in Hepatocytes and Hepatic Lipid Metabolism. Xiaowen Ma, et al. Cells. 2021 Sep;10(9):2273. PMC8472694, F2

Phospholipid synthesis pathways and membrane contacts. There are two branches of the Kennedy pathway: the CDP-choline and the CDP-ethanolamine pathways. Imported extracellular choline is first phosphorylated by CK (a cytosolic enzyme) to phosphocholine, then converted to CDP-choline by CT (a nuclear and cytosol enzyme), before finally being catalyzed to PC by CPT (an integral ER membrane protein) by transferring a diacylglycerol to CDP-choline. For PE synthesis, ethanolamine is first phosphorylated to phosphoethanolamine by EK (a cytosolic protein), then converted to CDP-ethanolamine by ET (another cytosolic enzyme), before finally being catalyzed to PE by EPT (also an integral ER membrane protein) by transferring a diacylglycerol to CDP-ethanolamine. Alternatively, PE can also be converted to PC by three successive methylation reactions catalyzed by PEMT (an ER/MAM enzyme). In addition, PS is transported to mitochondria and decarboxylated to PE by PSD (an enzyme on the mitochondrial inner membrane). For PS synthesis, PSS1(an enzyme on MAM) catalyzes the exchange of choline for serine in PC, whereas PSS2 (also on MAM) catalyzes the exchange of ethanolamine for serine in PE. Enzymes of the ER membrane are indicated in blue, whereas cytosolic enzymes are in red. Enzymes: CK, choline kinase; CCT, phosphocholine cytidylyltransferase; CPT, cholinephosphotransferase; CTP, phosphocholine cytidylyltransferase (CT); EK, ethanolamine kinase; ECT, phosphoethanolamine cytidylyltransferase; EPT, ethanolaminephosphotransferase; PS decarboxylase (PSD); PS synthase-1 (PSS1); PS synthase-2 (PSS2); MAM: mitochondrial associated membrane; MFN1: mitofusin 1; MFN2: mitofusin 2; IP3R: inositol 1,4,5-trisphosphate receptor; GRP75: glucose-regulated protein 75; MCU: mitochondrial calcium uniporter; VDAC: voltage-dependent anion channel.

Possible Homo sapiens genes, matched automatically to the figure's text: PC, PEMT, MFN2, MFN1, GPR75, PSD, MCU
